# MAP3K8 (mitogen-activated protein kinase kinase kinase 8)

Organism: Homo sapiens
Source: Phospho.ELM

Substrates and sites (2):
- MAP2K1 (mitogen-activated protein kinase kinase 1): S218 DFGVSGQLIDSMANSFVGTRS; S222 SGQLIDSMANSFVGTRSYMSP; PMID 15466476
- MAP2K2 (mitogen-activated protein kinase kinase 2): S222 DFGVSGQLIDSMANSFVGTRS; S226 SGQLIDSMANSFVGTRSYMAP; PMID 15466476
